Methadyl Acetate Action Pathway
Source: PathBank, through Pathway Commons. Organism: Homo sapiens.
The pairs below are inferred automatically from reactions and complexes. Any citations are for those, not for the pair itself.

Relations between its molecules:
- Each of ABCC8, KCND2, KCNE2, KCNH2, KCNIP2 catalyses a step that precedes the step catalysed by ATP1A1, ATP1A2, ATP1A3, ATP1A4, ATP1B1, ATP1B2, ATP1B3, FXYD2 [PMID 2430951, 2477373, 2559024, 2838329, 8798450, 8918259 and 64 more].
- ALG10B catalyses a step that precedes the step catalysed by ATP1A1, ATP1A2, ATP1A3, ATP1A4, ATP1B1, ATP1B2, ATP1B3, FXYD2.
- Each of ATP1A1, ATP1A2, ATP1A3, ATP1A4, ATP1B1, ATP1B2, ATP1B3, FXYD2 catalyses a step that precedes the step catalysed by CHRNA4, CHRNB2, SCN10A, SCN1B, SCN5A [PMID 1309946, 1325650, 2430951, 2477373, 2559024, 2838329 and 51 more]; SNTA1, SNTB1, SNTB2.
- Each of CHRNA4, CHRNB2 catalyses a step that precedes the step catalysed by ATP1A1, ATP1A2, ATP1A3, ATP1A4, ATP1B1, ATP1B2, ATP1B3, FXYD2 [PMID 1309946, 1325650, 2430951, 2477373, 2559024, 2838329 and 51 more].
- Each of ABCC8, KCND2, KCNE2, KCNH2, KCNIP2 controls transport of the chemical potassium(1+) [PMID 9023774, 9230439, 9452476, 9831708, 10025409, 10219239 and 51 more].
- ALG10B controls transport of the chemical potassium(1+).
- Each of CACNA1A, CACNB1, GRIN1, GRIN2A, ORAI1 controls transport of the chemical calcium(2+) [PMID 1309948, 2457808, 2844759, 5961668, 6218823, 8107964 and 49 more].
- Each of CACNA1C, CACNA2D2 controls transport of the chemical calcium(2+) [PMID 1309948, 2457808, 2844759, 5961668, 6218823, 7641683 and 63 more].
- Each of CACNA1G, CACNA1H, GRIN3A, KCNQ2, KCNQ3, KCNQ4, KCNQ5 controls transport of the chemical calcium(2+).
- Each of CHRNA4, CHRNB2 controls transport of the chemical sodium(1+) [PMID 1309946, 1325650, 7720699, 8626462, 8987816, 9037075 and 38 more]; potassium(1+); calcium(2+) [PMID 1309948, 2457808, 2844759, 5961668, 6218823, 8107964 and 49 more].
- Each of SCN10A, SCN1B, SCN5A controls transport of the chemical sodium(1+) [PMID 1309946, 1325650, 7720699, 8626462, 8987816, 9037075 and 38 more].
- Each of SNTA1, SNTB1, SNTB2 controls transport of the chemical sodium(1+).
- Found in complexes with one another: ATP1A1, ATP1A2, ATP1A3, ATP1A4, ATP1B1, ATP1B2, ATP1B3, FXYD2 [PMID 14681455, 18075585, 19542013, 21228272, 25772291, 35803952 and 1 more].
- Found in complexes with one another: CACNA1A, CACNA2D2, CACNB1.
- Found in complexes with one another: GRIN1, GRIN2A, GRIN3A [PMID 14681455, 18184566, 19793963, 22246434, 24386575, 25556790 and 1 more].
- Found in complexes with one another: CHRNA4, CHRNB2 [PMID 12202488].
- Found in complexes with one another: KCND2, KCNIP2 [PMID 11747815, 14681455].
- Found in complexes with one another: SCN10A, SCN1B.

Genes (36): ABCC8, ALG10B, ATP1A1, ATP1A2, ATP1A3, ATP1A4, ATP1B1, ATP1B2, ATP1B3, CACNA1A, CACNA1C, CACNA1G, CACNA1H, CACNA2D2, CACNB1, CHRNA4, CHRNB2, FXYD2, GRIN1, GRIN2A, GRIN3A, KCND2, KCNE2, KCNH2, KCNIP2, KCNQ2, KCNQ3, KCNQ4, KCNQ5, ORAI1, SCN10A, SCN1B, SCN5A, SNTA1, SNTB1, SNTB2
Small molecules (3): calcium(2+); potassium(1+); sodium(1+)